# MAPK1 (mitogen-activated protein kinase 1)

Organism: Homo sapiens
Source: Phospho.ELM

Substrates and sites (56):
- ESPL1 (extra spindle pole bodies like 1, separase): S1126 PGPIAPSTNSSPVLKTKPQPI; PMID 11747808
- CAD (carbamoyl-phosphate synthetase 2, aspartate transcarbamylase, and dihydroorotase): T456 LADKVYFLPITPHYVTQVIRN; PMID 15890648
- GAB1 (GRB2 associated binding protein 1): T476 PIQEANYVPMTPGTFDFSSFG; PMID 15379552
- STAT5A (signal transducer and activator of transcription 5A): S780 RPMDSLDSRLSPPAGLFTSAR; PMID 10194762
- RELA (RELA proto-oncogene, NF-kB subunit): T435 APKPTQAGEGTLSEALLQLQF; PMID 15073167
- LCK (LCK proto-oncogene, Src family tyrosine kinase): S42 GKGTLLIRNGSEVRDPLVTYE; PMID 8226850, 8506364
- MAPKAPK2 (MAPK activated protein kinase 2): S9 MLSNSQGQSPPVPFPAPAP; PMID 8846784
- MBP (myelin basic protein): T232 HFFKNIVTPRTPPPSQGKGRG; PMID 1939237
- PITPNM1 (phosphatidylinositol transfer protein membrane associated 1): T794 LEELEMLVPSTPTSTSGAFWK; T1223 PSQAEREGPGTPPTTLARGKA; PMID 15125835
- BCL2L11 (BCL2 like 11): S69 SPQGPLAPPASPGPFATRSPL; PMID 15486195
- RPS3 (ribosomal protein S3): T42 DGYSGVEVRVTPTRTEIIILA; PMID 15950189
- THRB (thyroid hormone receptor beta): S142 RRTIQKNLHPSYSCKYEGKCV; PMID 12809513
- MYC (MYC proto-oncogene, bHLH transcription factor): S62 KFELLPTPPLSPSRRSGLCSP; PMID 1651323
- NCOA1 (nuclear receptor coactivator 1): S395 RVNPSVNPSISPAHGVARSST; T1179 YPPNYGTNPGTPPASTSPFSQ; S1185 TNPGTPPASTSPFSQLAANPE; PMID 10660621
- SP1 (Sp1 transcription factor): T453 VPNSGPIIIRTPTVGPNGQVS; T739 GAGSEGSGTATPSALITTNMV; PMID 14593115
- APBB1 (amyloid beta precursor protein binding family B member 1): S175 DDEEEEEDLSSPPGLPEPLES; S287 TTQWEPPGRASPSQGSSPQEE; S347 GTLTFPAQSLSPEPLPQEEEK; T709 SLKPKRLGAHTP; PMID 14697653
- GRB10 (growth factor receptor bound protein 10): S150 NPFPELCGPGSPPVLTPGSLP; S476 STRMNILGSQSPLHPSTLSTV; PMID 15952796
- DUSP16 (dual specificity phosphatase 16): S446 LDGTNKLCQFSPVQELSEQTP; PMID 12794087
- PLA2G4A (phospholipase A2 group IVA): S505 GLNLNTSYPLSPLSDFATQDS; PMID 9468497
- DUSP1 (dual specificity phosphatase 1): S296 EFVKQRRSIISPNFSFMGQLL; S323 LAPHCSAEAGSPAMAVLDRGT; PMID 16286470
- MAPKAPK5 (MAPK activated protein kinase 5): T182 FAKIDQGDLMTPQFTPYYVAP; PMID 9628874
- RXRA (retinoid X receptor alpha): S260 VEANMGLNPSSPNDPVTNICQ; PMID 12048211
- CDKN1A (cyclin dependent kinase inhibitor 1A): T57 ERWNFDFVTETPLEGDFAWER; PMID 19364816
- PGR (progesterone receptor): S294 EQDAPMAPGRSPLATTVMDFI; PMID 10655479, 12529413
- SOS1 (SOS Ras/Rac guanine nucleotide exchange factor 1): S1132 IQVTLPHGPRSASVSSISLTK; S1167 RRPESAPAESSPSKIMSKHLD; S1178 PSKIMSKHLDSPPAIPPRQPT; S1193 PPRQPTSKAYSPRYSISDRTS; S1197 PTSKAYSPRYSISDRTSISDP; PMID 8816480
- GSK3B (glycogen synthase kinase 3 beta): T43 DGSKVTTVVATPGQGPDRPQE; PMID 16039586
- MAP2K1 (mitogen-activated protein kinase kinase 1): T292 DAAETPPRPRTPGRPLSSYGM; T386 CSTIGLNQPSTPTHAAGV; PMID 10567369
- SREBF1 (sterol regulatory element binding transcription factor 1): S117 LKMYPSMPAFSPGPGIKEESV; PMID 10915800
- SMAD1 (SMAD family member 1): S187 QQPNSHPFPHSPNSSYPNSPG; S195 PHSPNSSYPNSPGSSSSTYPH; S206 PGSSSSTYPHSPTSSDPGSPF; S214 PHSPTSSDPGSPFQMPADTPP; PMID 9335504
- EGFR (epidermal growth factor receptor): T693 LQERELVEPLTPSGEAPNQAL; PMID 1939237
- MCL1 (MCL1 apoptosis regulator, BCL2 family member): T163 NTSTDGSLPSTPPPAEEEEDE; PMID 15241487
- TSC2 (TSC complex subunit 2): S664 GSEKKTSGPLSPPTGPPGPAP; PMID 15851026
- ESR1 (estrogen receptor 1): S118 LMLLHPPPQLSPFLQPHGQQV; PMID 15059947
- NFATC4 (nuclear factor of activated T cells 4): S676 FYVSNGRRKRSPTQSFRFLPV; PMID 15657420
- IL16 (interleukin 16): S144 SSSSIRQRISSFETFGSSQLP; PMID 14768064
- POLR2A (RNA polymerase II subunit A): S1619 TPQSPSYSPTSPSYSPTSPSY; PMID 12721286
- PPARG (peroxisome proliferator activated receptor gamma): S112 YQSAIKVEPASPPYYSEKTQL; PMID 9030579
- CDKN1B (cyclin dependent kinase inhibitor 1B): S178 NRTEENVSDGSPNAGSVEQTP; PMID 10831586
- DUSP6 (dual specificity phosphatase 6): S159 TNLDGSCSSSSPPLPVLGLGG; PMID 15632084
- UBTF (upstream binding transcription factor): T117 KHPDFPKKPLTPYFRFFMEKR; T201 KKSDIPEKPKTPQQLWYTHEK; PMID 11741541
- DAPK1 (death associated protein kinase 1): S736 SSTNSSRFPPSPLASKPTVSV; PMID 15616583
- MED1 (mediator complex subunit 1): T1457 SPSHSKSPAYTPQNLDSESES; PMID 12356758
- CEBPA (CCAAT enhancer binding protein alpha): S21 PRPPMSSHLQSPPHAPSSAAF; PMID 14701740
- TOP2A (DNA topoisomerase II alpha): S1213 KKTQMAEVLPSPRGQRVIPRI; S1247 KKIKNENTEGSPQEDGVELEG; S1354 DDEDFVPSDASPPKTKTSPKL; S1361 SDASPPKTKTSPKLSNKELKP; S1393 DVKGSVPLSSSPPATHFPDET; PMID 7635160
- RGS19 (regulator of G protein signaling 19): S151 LIYEDYVSILSPKEVSLDSRV; PMID 10993892
- ERF (ETS2 repressor factor): S161 EVLSPTEDPRSPPACSSSSSS; T526 EGPGEAGGPLTPRRVSSDLQH; PMID 10330152, 7588608
- ENSP00000352232: S96 SLSPPILAPLSPGAEISPHDL; PMID 10473609
- PAK1 (p21 (RAC1) activated kinase 1): T212 TRSVIEPLPVTPTRDVATSPI; PMID 15542607
- CAPN2 (calpain 2): S50 LEAGTLFQDPSFPAIPSALGF; PMID 14993287
- CASP9 (caspase 9): T125 IRKPEVLRPETPRPVDIGSGG; PMID 12792650
- SREBF2 (sterol regulatory element binding transcription factor 2): S432 EDFNQNVLLMSPPASDSGSQA; S455 SPYSIDSEPGSPLLDDAKVKD; PMID 14988395
- NR4A2 (nuclear receptor subfamily 4 group A member 2): S126 HSGSVYYKPSSPPTPTTPGFQ; T132 YKPSSPPTPTTPGFQVQHSPM; PMID 17681692
- SMAD3 (SMAD family member 3): T179 GIEPQSNIPETPPPGYLSEDG; S204 HQMNHSMDAGSPNLSPNPMSP; S208 HSMDAGSPNLSPNPMSPAHNN; S213 GSPNLSPNPMSPAHNNLDLQP; PMID 10197981, 16156666, 15241418
- LIFR (LIF receptor subunit alpha): S1044 VNTWNLVSPDSPRSIDSNSEI; PMID 7777512
- FOS (Fos proto-oncogene, AP-1 transcription factor subunit): T232 DLTGGLPEVATPESEEAFTLP; PMID 7816602
- RPS6KA5 (ribosomal protein S6 kinase A5): S360 EEFTEMDPTYSPAALPQSSEK; T581 LKPPDNQPLKTPCFTLHYAAP; PMID 15568999
